EC 5.2.1.8: peptidylprolyl isomerase (BRENDA) (part 13 of 14)

Cloning:
- 3 isoforms expressed in Escherichia coli; Homo sapiens [Bergsma 1991]
- co-expression with TRPV6 channel protein in Xenopus laevis oocytes; Homo sapiens [Stumpf 2008]
- cyclophilin A and B, expression in Escherichia coli; Saccharomyces cerevisiae [Zydowsky 1992a]
- enzyme form SmCYP A ans SmCYP B expressed in bacterial cells as histidine-binding fusion proteins and as maltose-binding fusion proteins and also as nonfused proteins. Expression in Sf9 insect cells in their natural forms; Schistosoma mansoni [Bulgi 1998]
- expressed as a fusion protein with glutathione S-transferase in Escherichia coli, and the N-terminal glutathione S-transferase portion is removed by protease digestion; Halobacterium salinarum [Iida 2000]
- expressed in COS-1 cells; Homo sapiens [Dourlen 2007]
- expressed in Escherichia coli BL21 cells; Homo sapiens [Duncan 2011]
- expressed in Escherichia coli BL21 Gold DE3 cells; Homo sapiens [Davis 2010]
- expressed in Escherichia coli BL21-CodonPlus (DE3)-RIL cells; Trypanosoma cruzi [Erben 2010]
- expressed in Escherichia coli JM105 cells; Homo sapiens [Nakatsu 2011]
- expressed in Escherichia coli. Characterization of native and recombinant peptidyl prolyl cis-trans isomerases derived from Methanococcus thermolithotrophicus based on cDNA sequence; Methanothermococcus thermolithotrophicus [Murayama 2000]
- expression in 293-T cells; Homo sapiens [Buschdorf 2008]
- expression in Escherichia coli; Homo sapiens, Plasmodium falciparum, Mycoplasma genitalium, Vicia faba, Zea mays, Solanum lycopersicum, Lupinus luteus, Thermochaetoides thermophila, Vibrio anguillarum [Levy 1991, Hirtzlin 1995, Liu 1990b, Berriman 1998, Bang 2000, Bayer 2003, Luan 1994, Hueros 1998, Gassser 1990, Hu 2005, Xu 2008, Nuc 2008, Ulrich 2014, Hidaka 2018, Kim 2014, Jo 2015]
- expression in Escherichia coli FKBP; Scenedesmus sp. [Subin 2016]
- expression in Escherichia coli, His-tag; Ricinus communis, Haemaphysalis longicornis [Gottschalk 2008, Boldbaatar 2008]
- expression in H9C2 cell; Rattus norvegicus [Kim 2008b]
- expression in T47D cell, MCF-7 cell, MDA-231 cell; Homo sapiens [Zheng 2008]
- expression of GST-tagged Pin1; Homo sapiens [Rudrabhatla 2009]
- expression of His-tagged wild-type rFKBP22, and of mutants rFKBP22D5, rFKBPP22D30, rFKBP22I3, and rFKBP22I6 in Escherichia coli strains SAU1289, SAU1290, SAU1291, SAU1292, and SAU1293, respectively; Escherichia coli [Jana 2012]
- expression of MBP-Pin1 fusion protein in Escherichia coli strain BL21(DE3); Homo sapiens [Liu 2010]
- expression of the C-terminally His-tagged Par27; Bordetella pertussis [Clantin 2010]
- expression of wild-type and mutant enzymes in Escherichia coli strain BL21(DE3); Plasmodium vivax [Alag 2013]
- gene cj0596, expression of His-tagged Cj0596 protein in Escherichia coli strain BL21(DE3). Quantitative real-time reverse transcription PCR expression analysis of wild-type enzyme and revertant mutant, overview; Campylobacter jejuni [Rathbun 2009]
- gene FKBP14, expression of His6-tagged wild-type and selenomethionine-labeled FKBP22 in Escherichia coli strains BL21(DE3) and B834(DE3), respectively; Homo sapiens [Boudko 2014]
- gene PPI, phylogenetic analysis, expression of His-tagged wild-type and mutant enzymes in Escherichia coli strain BL21(DE3), expression of GhPPI-GFP fusion enzyme in onion epidermal cell nuclei from pBI121-GFP using Agrobacterium tumefaciens strain LBA4404 for transfection; Gossypium hirsutum [Wang 2014]
- gene PPIB, DNA and amino acid sequence determination and analysis, expression in Escherichia coli strain BL21 (DE3); Bombyx mori [Xia 2009]
- gene ROF2, overexpression in transgenic Arabidopsis thaliana lines; Arabidopsis thaliana [Bissoli 2012]
- isoform CYP3; Saccharomyces cerevisiae [McLaughlin 1992]
- isolation of cDNA; Oryza sativa [Buchholz 1994]
- mutant enzyme C69A; Escherichia coli [Hennig 1998]
- neutral isoelectric form; Homo sapiens [Holzman 1991]
- overexpression as a fusion protein with Schistosoma japonicum EC 2.5.1.18 in Escherichia coli; Schistosoma mansoni [Kiang 1996]
- Par14, sequence comparisons, expression of GST-tagged enzyme in Escherichia coli; Homo sapiens [Fujiyama-Nakamura 2009]
- recombinant expression of His-tagged enzyme in Escherichia coli strain BL21 LysY; Saccharomyces cerevisiae [Monneau 2013]
- recombinant expression of wild-type and mutant enzymes; Homo sapiens [Ikura 2013]
- the N-terminal domain of peptidyl-prolyl isomerase SlyD (residues 1-165) is expressed in Escherichia coli BL21(DE3) cells; Escherichia coli [Chuprov-Netochin 2011]
- wild-type and mutant enzymes W121A, H54Q, R55A, F60A, Q111A, F133A, and H126Q, expressed in Escherichia coli; Homo sapiens [Zydowsky 1992b]

Purification:
- 3 isoforms: CyP1, CyP2, CyP3; Homo sapiens [Bergsma 1991]
- 3 molecular forms: PPI-I, PPI-II, and PPI-III; Saccharomyces cerevisiae [Hasumi 1993]
- CYP-5; Caenorhabditis elegans [Picken 2002]
- glutathione-Sepharose 4B column chromatography; Homo sapiens [Nakatsu 2011]
- glutathione-Sepharose column chromatography and S-Sepharose column chromatography; Homo sapiens [Duncan 2011]
- HighTrap Ni-chelating column chromatography; Escherichia coli [Chuprov-Netochin 2011]
- isoform CYP3; Saccharomyces cerevisiae [McLaughlin 1992]
- native enzyme partially by chlorplast thylakoid preparation; Arabidopsis thaliana [Ingelsson 2009]
- Ni-NTA agarose column chromatography and Superdex 75 gel filtration; Trypanosoma cruzi [Erben 2010]
- Ni-NTA resin column chromatography and Superdex 200 gel filtration; Homo sapiens [Davis 2010]
- Ni-NTA-agarose column chromatography and Superdex 75 gel filtration; Escherichia coli [Helbig 2011]
- partial; Sus scrofa, Escherichia coli [Bächinger 1987, Davis 1989]
- recombinant C-terminally His-tagged Par27 by nickel affinty chromatography and gel filtration to homogeneity; Bordetella pertussis [Clantin 2010]
- recombinant enzyme; Lupinus luteus [Nuc 2008]
- recombinant enzyme and mutant P16S; Homo sapiens [Xu 2008]
- recombinant GST-tagged enzyme from Escherichia coli; Homo sapiens [Fujiyama-Nakamura 2009]
- recombinant His-tagged enzyme from Escherichia coli strain BL21 LysY by nickel affinity chromatography, and removal of the His6 tag through tobacco etch virus protease followed by Ni2-affinity chromatography, retaining an N-terminal Gly-Ala-Met-Ala- before Lys280, followed by ultrafiltration; Saccharomyces cerevisiae [Monneau 2013]
- recombinant His-tagged wild-type and mutant enzymes from Escherichia coli strain BL21(DE3) by nickel affinity chromatography; Gossypium hirsutum [Wang 2014]
- recombinant His-tagged wild-type rFKBP22, and mutants rFKBP22D5, rFKBPP22D30, rFKBP22I3, and rFKBP22I6 from Escherichia coli strain BL21(DE3) derivatives SAU1289, SAU1290, SAU1291, SAU1292, and SAU1293, respectively, by nickel affinity chromatography; Escherichia coli [Jana 2012]
- recombinant His6-tagged wild-type and selenomethionine-labeled FKBP22 from Escherichia coli strain BL21(DE3) by cobalt affinity chromatography, tag cleavage by enterokinase, anion exchanchromatography, and dialysis; Homo sapiens [Boudko 2014]
- recombinant MBP-Pin1 fusion protein from Escherichia coli strain BL21(DE3) by amylose affinity chromatography; Homo sapiens [Liu 2010]
- recombinant wild-type and mutant enzymes from Escherichia coli strain BL21(DE3) by nickel affinity chromatography and gel filtration to near homogeneity; Plasmodium vivax [Alag 2013]
- recpmbinant enzyme; Halobacterium salinarum [Iida 2000]

Renaturation:
- recombinant His-tagged wild-type and mutant enzymes, urea-induced unfolding of wild-type and mutant enzymes follows a two-state mechanism and is reversible in nature, mechanism, overview; Escherichia coli [Jana 2012]

Application:
- agriculture (use of leaf enzyme activity as a marker for water stress tolerance in sorghum); Sorghum bicolor [Sharma 2006]
- analysis (fluorescent probe 6-(dimethylamino)-2-naphthoyl-Ala-Ala-(cis)-Pro-Phe-4-nitroanilide can be used for imaging active peptidyl-prolyl cis/trans isomerases in live cells); Homo sapiens [Jiang 2018]
- analysis (high-throughput screening method for isoform FKBP12 binding based on the decrease of a fluorescence signal generated by a small molecule fluorescent FKBP12 ligand bound to the protein and measured in the presence of inhibitor); Homo sapiens [Dubowchik 2000]
- analysis (the enzyme weakly catalyzes some protein processes which are rate-limited by proline isomerization, but probably exhibits no measurable catalysis towards others. This somewhat limits the usefulness of the enzyme as a diagnostic reagent for proline isomeri); Sus scrofa [Lung-Nan 1988]
- medicine (CYPJ expression is upregulated in over 60% hepatocellular carcinoma tissues. CYPJ is found in the whole cell of hepatocellular carcinoma tissues with preferential location at the cell nucleus); Homo sapiens [Chen 2015]
- medicine (PIN1 inhibition dramatically reduces the tumor volume in a subcutaneous mouse xenograft model and angiogenesis as well as hypoxia-induced transcriptional activity of hypoxia-inducible factor HIF-1alpha); Mus musculus [Han 2016]
- medicine (Pin1 inhibitors can be used as a novel type of anticancer drug that acts by blocking cell cycle progression); Mus musculus [Uchida 2003]
- medicine (Pin1 is a target molecule for treating diabetes mellitus); Mus musculus, Homo sapiens [Nakatsu 2011]
- medicine (Pin1 overexpression increases the reporter activities in cells transfected with reporters containing the vascular endothelial growth factor VEGF gene promoter or with minimal reporters of activator protein-1 and hypoxia response element. VEGF reporter gene activity is significantly inhibited by either hypoxia-inducible factor-alpha siRNA or AP-1 decoy ODN. Pin1 stimulates VEGF expression by activating HIF-1alpha and AP-1, and is a potential therapeutic target of angiogenesis during cancer development); Homo sapiens [Kim 2008a]
- medicine (cyclophilin B is critical for the efficient replication of the hepatitis C virus genome. enzyme interacts with the viral RNA polymerase NS5B to directly stimulate its RNA binding activity); Homo sapiens [Watashi 2005]
- medicine (enzyme isoform PPIL1 is frequently overexpressed in colon cancer cells. Wild-type PPIL1 shows a growth-promoting effect on NIH-3T3 and HEK-293 cells. Consistently, transfection with its siRNA reduces gene expression and retards growth of colon cancer cells. Enzyme interacts with SNW1/SKI-binding protein and with stathmin); Homo sapiens [Obama 2006]
- medicine (isoform CypA is necessary for the prolactin-induced activation of Janus-activated kinase 2 and the progression of human breast cancer. Direct correlation between the levels of activity of CypA and the extent of prolactin-induced signaling and gene expression. A CypA-mediated conformational change withi the prolactin r/Janus-activated kinase 2 complex is required for prolactin-induced transduction and function); Homo sapiens [Zheng 2008]
- medicine (isoform Pin1 is a critical regulator of p27kip1 through inhibition of Forkhead box O, FOXO4. Oxidative stress induces binding of Pin1 to FOXO4 thereby attenuating its monoubiquitination. Pin1 prevents nuclear FOXO4 accumulation and acts on FOXO through stimulation of the activity of the deubiquitinating enzyme HAUSP/USP7); Homo sapiens [Brenkman 2008]
- pharmacology (Pin1 is a potential therapeutic target in Rel/NF-kappaB-dependent leukemia/lymphomas); Homo sapiens [Fan 2009]
- pharmacology (Pin1 is a therapeutic target for reducing aberrant phosphorylation of NF proteins in neurodegenerative disorders such as Alzheimer's disease, Parkinson's disease, and amyotrophic lateral sclerosis); Homo sapiens [Rudrabhatla 2009]

Names used:
- PPIB contains conserved and unique cyclophilin domain and belongs to cyclophilin superfamily; Bombyx mori [Xia 2009]
- the enzyme belongs to the CyP family of proteins; Homo sapiens [Liu 2009]
- the enzyme belongs to the parvulin family of PPIases; Homo sapiens, Rattus norvegicus [Rudrabhatla 2010]
- the enzyme is a member of the FKBP family; Xenopus laevis, Rattus norvegicus [Shim 2009]
- At3g56070; Arabidopsis thaliana [Kaur 2015]
- CeCYP-16; Caenorhabditis elegans [Ma 2002]
- Cgl0830; Corynebacterium glutamicum [Kallscheuer 2015]
- Cj0596; Campylobacter jejuni [Rathbun 2009]
- CTHT_0005290; Thermochaetoides thermophila [Ulrich 2014]
- Cwc27; Homo sapiens, Thermochaetoides thermophila [Ulrich 2014]
- Cyclophilin; Bacillus subtilis, Saccharomyces cerevisiae, Homo sapiens [Goethel 1998, Ansari 2002, Golbik 1999, Davis 2010]
- cyclophilin 3; Caenorhabditis elegans [Dornan 1999]
- Cyclophilin A; Saccharomyces cerevisiae, Bos taurus, Homo sapiens [Arevalo-Rodriguez 2000, Gallo 1998, Brazin 2002, Hanoulle 2009, Liu 2009]
- Cyclophilin B; Homo sapiens [Carpentier 2000, Hanoulle 2009]
- cyclophilin H; Homo sapiens [Reidt 2003]
- cyclophilin hCyp-18; Homo sapiens [Demange 2001]
- cyclophilin J; Homo sapiens [Huang 2005, Chen 2015]
- cyclophilin-A; Oryctolagus cuniculus [Galigniana 2004]
- cyclophilin-D; Rattus norvegicus [Li 2004]
- Cyp; Arabidopsis thaliana [Lippuner 1994]
- CYP-3; Caenorhabditis elegans [Dornan 1999]
- CYP-5; Caenorhabditis elegans [Picken 2002]
- CYP-6; Caenorhabditis elegans [Picken 2002]
- cyp-A; Oryctolagus cuniculus [Galigniana 2004]
- Cyp1; Oryza sativa [Buchholz 1994]
- Cyp18; Homo sapiens [Golbik 1999]
- Cyp19-3; Arabidopsis thaliana [Kaur 2015]
- Cyp2; Oryza sativa [Buchholz 1994]
- CYP20-2 (i.e. cyclophilin 20-2); Arabidopsis thaliana [Ingelsson 2009]
- CYP20-3; Arabidopsis thaliana [Laxa 2007]
- CYP20-3 (i.e. cyclophilin 20-3); Arabidopsis thaliana [Ingelsson 2009]
- Cyp3; Triticum aestivum [Kaur 2016]
- Cyp40; Homo sapiens [Pirkl 2001]
- CyPA; Homo sapiens [Hanoulle 2009, Liu 2009]
- CypA-1; Triticum aestivum [Kaur 2016]
- CyPB; Homo sapiens [Carpentier 2000, Hanoulle 2009]
- CyPJ; Homo sapiens [Huang 2005, Chen 2015]
- DDB_G0268618; Dictyostelium discoideum [Haokip 2017]

References:
[Bächinger 1987] Bächinger, H.P. The influence of peptidyl-prolyl cis-trans isomerase on the in vitro folding of type III collagen (1987), J. Biol. Chem., 262, 17144-17148.
[Davis 1989] Davis, J.M.; Boswell, B.A.; Bächinger, H.P. Thermal stability and folding of type IV procollagen and effect of peptidyl-prolyl cis-trans-isomerase on the folding of the triple helix (1989), J. Biol. Chem., 264, 8956-8962.
[Lung-Nan 1988] Lung-Nan, L.; Hasumi, H.; Brandts, J.F. Catalysis of proline isomerization during protein-folding reactions (1988), Biochim. Biophys. Acta, 956, 256-266.
[Levy 1991] Levy, M.A.; Brandt, M.; Livi, G.P.; Bergsma, D.J. Purification and characterization of human T-cell cyclophilin expressed in Escherichia coli (1991), Transplant. Proc., 23, 319-322.
[Hasumi 1993] Hasumi, H.; Nishikawa, T. Purification and properties of multiple molecular forms of yeast peptidyl prolyl cis-trans isomerase (1993), Biochim. Biophys. Acta, 1161, 161-167.
[Zydowsky 1992a] Zydowsky, L.D.; Ho, S.I.; Baker, C.H.; McIntyre, K.; Walsh, C.T. Overexpression, purification, and characterization of yeast cyclophilins A and B (1992), Protein Sci., 1, 961-969.
[McLaughlin 1992] McLaughlin, M.M.; Bossard, M.J.; Koser, P.L.; Cafferkey, R.; Morris, R.A.; Miles, L.M.; Strickler, J.; Bergsma, D.J.; Levy, M.A.; Livi, G.P. The yeast cyclophilin multigene family: purification, cloning and characterization of a new isoform (1992), Gene, 111, 85-92.
[Holzman 1991] Holzman, T.F.; Egan, D.A.; Edalji, R.; Simmer, R.L.; Helfrich, R.; Taylor, A.; Burres, N.S. Preliminary characterization of a cloned neutral isoelectric form of the human peptidyl prolyl isomerase cyclophilin (1991), J. Biol. Chem., 266, 2474-2479.
[Bergsma 1991] Bergsma, D.J.; Eder, C.; Gross, M.; Kersten, H.; Sylvester, D.; Appelbaum, E.; Cusimano, D.; Livi, G.P.; McLaughlin, M.M.; Kasyan, K.; Porter, T.G.; Silverman, C.; Dunnington, D.; Hand, A.; Prichett, W.P.; Bossard, M.J.; Brandt, M.; Levy, M.A. The cyclophilin multigene family of peptidyl-prolyl isomerases. Characterization of three separate human isoforms (1991), J. Biol. Chem., 266, 23204-23214.
[Hirtzlin 1995] Hirtzlin, J.; Färber, P.M.; Franklin, R.M.; Bell, A. Molecular and biochemical characterization of a Plasmodium falciparum cyclophilin containing a cleavable signal sequence (1995), Eur. J. Biochem., 232, 765-772.
[Liu 1990b] Liu, J.; Albers, M.W.; Chen, C.M.; Schreiber, S.L.; Walsh, C.T. Cloning, expression, and purification of human cyclophilin in Escherichia coli and assessment of the catalytic role of cysteines by site-directed mutagenesis (1990), Proc. Natl. Acad. Sci. USA, 87, 2304-2308.
[Bulgi 1998] Bulgi, F.; Khattab, A.; Vigneti, E.; Butler, R.; Cioli, D.; Klinkert, M.Q. Expression cloning and biochemical characterizations of recombinant cyclophilin proteins from Schistosoma manoni (1998), Protein Expr. Purif., 12, 340-346.
[Kiang 1996] Kiang, D.; El Ghazalie, N.E.; Medhat, A.M.; Abdel-Fattah, M.; Karim, A.M.; LoVerde, P.T. Identification and characterization of Schistosoma mansoni p17.7, a cyclophilin (1996), Mol. Biochem. Parasitol., 76, 73-82.
[Berriman 1998] Berriman, M.; Fairlamb, A.H. Detailed characterization of a cyclophilic from the human malaria parasite Plasmodium falciparum (1998), Biochem. J., 334, 437-445.
[Zydowsky 1992b] Zydowsky, L.D.; Etzkorn, F.A.; Chang, H.Y.; Ferguson, S.B.; Stolz, L.A.; Ho, S.I.; Walsh, C.T. Active site mutants of human cyclophilin A separate peptidyl-prolyl isomerase activity from cyclosporin A binding and calcineurin inhibition (1992), Protein Sci., 1, 1092-1099.
[Goethel 1998] Goethel, S.F.; Scholz, C.; Schmid, F.X.; Marahiel, M.A. Cyclophilin and trigger factor from Bacillus subtilis catalyze in vitro protein folding and are necessary for viability under starvation conditions (1998), Biochemistry, 37, 13392-13399.
[Hennig 1998] Hennig, L.; Christner, C.; Kipping, M.; Schelbert, B.; Rucknagel, K.P.; Grabley, S.; Kullertz, G.; Fischer, G. Selective inactivation of parvulin-like peptidyl-prolyl cis/trans isomerases by juglone (1998), Biochemistry, 37, 5953-5960.
[Uchida 2003] Uchida, T.; Takamiya, M.; Takahashi, M.; Miyashita, H.; Ikeda, H.; Terada, T.; Matsuo, Y.; Shirouzu, M.; Yokoyama, S.; Fujimori, F.; Hunter, T. Pin1 and Par14 peptidyl prolyl isomerase inhibitors block cell proliferation (2003), Chem. Biol., 10, 15-24.
[Arevalo-Rodriguez 2000] Arevalo-Rodriguez, M.; Cardenas, M.E.; Wu, X.; Hanes, S.D.; Heitman, J. Cyclophilin A and Ess1 interact with and regulate silencing by the Sin3-Rpd3 histone deacetylase (2000), EMBO J., 19, 3739-3749.
[Bang 2000] Bang, H.; Pecht, A.; Raddatz, G.; Scior, T.; Solbach, W.; Brune, K.; Pahl, A. Prolyl isomerases in a minimal cell. Catalysis of protein folding by trigger factor from Mycoplasma genitalium (2000), Eur. J. Biochem., 267, 3270-3280.
[Demange 2001] Demange, L.; Moutiez, M.; Vaudry, K.; Dugave, C. Interaction of human cyclophilin hCyp-18 with short peptides suggests the existence of two functionally independent subsites (2001), FEBS Lett., 505, 191-195.
[Gallo 1998] Gallo, P.; Rossi, F.; Saviano, M.; Pedone, C.; Colonna, G.; Ragone, R. Specific interaction between bovine cyclophilin A and synthetic analogs of cyclolinopeptide A (1998), J. Biochem., 124, 880-885.
[Lippuner 1994] Lippuner, V.; Chou, I.T.; Scott, S.V.; Ettinger, W.F.; Theg, S.M.; Gasser, C.S. Cloning and characterization of chloroplast and cytosolic forms of cyclophilin from Arabidopsis thaliana (1994), J. Biol. Chem., 269, 7863-7868.
[Dornan 1999] Dornan, J.; Page, A.P.; Taylor, P.; Wu, S.Y.; Winter, A.D.; Husi, H.; Walkinshaw, M.D. Biochemical and structural characterization of a divergent loop cyclophilin from Caenorhabditis elegans (1999), J. Biol. Chem., 274, 34877-34883.
[Ma 2002] Ma, D.; Nelson, L.S.; LeCoz, K.; Poole, C.; Carlow, C.K.S. A novel cyclophilin from parasitic and free-living nematodes with a unique substrate- and drug-binding domain (2002), J. Biol. Chem., 277, 14925-14932.
[Bayer 2003] Bayer, E.; Goettsch, S.; Mueller, J.W.; Griewel, B.; Guiberman, E.; Mayr, L.M.; Bayer, P. Structural analysis of the mitotic regulator hPin1 in solution. insights into domain architecture and substrate binding (2003), J. Biol. Chem., 278, 26183-26193.
[Pirkl 2001] Pirkl, F.; Buchner, J. Functional analysis of the Hsp90-associated human peptidyl prolyl cis/trans isomerases FKBP51, FKBP52 and Cyp40 (2001), J. Mol. Biol., 308, 795-806.
[Picken 2002] Picken, N.C.; Eschenlauer, S.; Taylor, P.; Page, A.P.; Walkinshaw, M.D. Structural and biological characterisation of the gut-associated cyclophilin B isoforms from Caenorhabditis elegans (2002), J. Mol. Biol., 322, 15-25.
[Reidt 2003] Reidt, U.; Wahl, M.C.; Fasshauer, D.; Horowitz, D.S.; Luhrmann, R.; Ficner, R. Crystal structure of a complex between human spliceosomal cyclophilin H and a U4/U6 snRNP-60K peptide (2003), J. Mol. Biol., 331, 45-56.
[Ansari 2002] Ansari, H.; Greco, G.; Luban, J. Cyclophilin A peptidyl-prolyl isomerase activity promotes ZPR1 nuclear export (2002), Mol. Cell. Biol., 22, 6993-7003.
[Luan 1994] Luan, S.; lane, W.S.; Schreiber, S.L. pCyP B: A chloroplast-localized, heat shock-responsive cyclophilin from fava bean (1994), Plant Cell, 6, 885-892.
[Buchholz 1994] Buchholz, W.G.; Harris-Haller, L.; deRose, R.T.; Hall, T.C. Cyclophilins are encoded by a small gene family in rice (1994), Plant Mol. Biol., 25, 837-843.
[Hueros 1998] Hueros, G.; Rahfeld, J.; Salamini, F.; Thompson, R. A maize FK506-sensitive immunophilin, mzFKBP-66, is a peptidylproline cis-trans-isomerase that interacts with calmodulin and a 36-kDa cytoplasmic protein (1998), Planta, 205, 121-131.
[Gassser 1990] Gassser, C.S.; Gunning, D.A.; Budelier, K.A.; Brown, S.M. Structure and expression of cytosolic cyclophilin/peptidyl-prolyl cis-trans isomerase of higher plants and production of active tomato cyclophilin in Escherichia coli (1990), Proc. Natl. Acad. Sci. USA, 87, 9519-9523.
[Brazin 2002] Brazin, K.N.; Mallis, R.J.; Fulton, D.B.; Andreotti, A.H. Regulation of the tyrosine kinase Itk by the peptidyl-prolyl isomerase cyclophilin A (2002), Proc. Natl. Acad. Sci. USA, 99, 1899-1904.
[Golbik 1999] Golbik, R.; Fischer, G.; Fersht, A.R. Folding of barstar C40A/C82A/P27A and catalysis of the peptidyl-prolyl cis/trans isomerization by human cytosolic cyclophilin (Cyp18) (1999), Protein Sci., 8, 1505-1514.
[Carpentier 2000] Carpentier, M.; Allain, F.; Haendler, B.; Slomianny, M.C.; Spik, G. Delineation of the calcineurin-interacting region of cyclophilin B (2000), Protein Sci., 9, 2386-2393.
[Huang 2005] Huang, L.L.; Zhao, X.M.; Huang, C.Q.; Yu, L.; Xia, Z.X. Structure of recombinant human cyclophilin J, a novel member of the cyclophilin family (2005), Acta Crystallogr. Sect. D, D61, 316-321.
[Hu 2005] Hu, H.; Huang, C.Q.; Liu, H.L.; Han, Y.; Yu, L.; Bi, R.C. Crystallization and preliminary x-ray crystallographic studies of human cyclophilin J (2005), Acta Crystallogr. Sect. F, F61, 216-218.
[Li 2004] Li, Y.; Johnson, N.; Capano, M.; Edwards, M.; Crompton, M. Cyclophilin-D promotes the mitochondrial permeability transition but has opposite effects on apoptosis and necrosis (2004), Biochem. J., 383, 101-109.
[Galigniana 2004] Galigniana, M.D.; Morishima, Y.; Gallay, P.A.; Pratt, W.B. Cyclophilin-A is bound through its peptidylprolyl isomerase domain to the cytoplasmic dynein motor protein complex (2004), J. Biol. Chem., 279, 55754-55759.
[Watashi 2005] Watashi, K.; Ishii, N.; Hijikata, M.; Inoue, D.; Murata, T.; Miyanari, Y.; Shimotohno, K. Cyclophilin B is a functional regulator of hepatitis C virus RNA polymerase (2005), Mol. Cell, 19, 111-122.
[Laxa 2007] Laxa, M.; Koenig, J.; Dietz, K.J.; Kandlbinder, A. Role of the cysteine residues in Arabidopsis thaliana cyclophilin CYP20-3 in peptidyl-prolyl cis-trans isomerase and redox-related functions (2007), Biochem. J., 401, 287-297.
[Dourlen 2007] Dourlen, P.; Ando, K.; Hamdane, M.; Begard, S.; Buee, L.; Galas, M.C. The peptidyl prolyl cis/trans isomerase Pin1 downregulates the inhibitor of apoptosis protein Survivin (2007), Biochim. Biophys. Acta, 1773, 1428-1437.
[Dubowchik 2000] Dubowchik, G.M.; Ditta, J.L.; Herbst, J.J.; Bollini, S.; Vitnitsky, A. Fluoresceinated FKBP12 ligands for a high-throughput fluorescence polarization assay (2000), Bioorg. Med. Chem. Lett., 10, 559-562.
[Obama 2006] Obama, K.; Kato, T.; Hasegawa, S.; Satoh, S.; Nakamura, Y.; Furukawa, Y. Overexpression of peptidyl-prolyl isomerase-like 1 is associated with the growth of colon cancer cells (2006), Clin. Cancer Res., 12, 70-76.
[Sharma 2006] Sharma, A.D.; Singh, P. Peptidyl prolyl cis-trans isomerase activity: a potential marker for water stress tolerance in sorghum (Sorghum bicolor) (2006), Physiol. Mol. Biol. Plants, 12, 91-94.
[Kim 2008a] Kim, M.R.; Choi, H.S.; Heo, T.H.; Hwang, S.W.; Kang, K.W. Induction of vascular endothelial growth factor by peptidyl-prolyl isomerase Pin1 in breast cancer cells (2008), Biochem. Biophys. Res. Commun., 369, 547-553.
[Xu 2008] Xu, L.R.; Yan, X.; Luo, M.; Guan, Y.X.; Yao, S.J. Preparation, characterization and refolding in vitro of a recombinant human cyclophilin A mutant: effect of a single Pro/Ser substitution on cyclophilin A structure and properties (2008), Biotechnol. Prog., 24, 302-310.
[Brenkman 2008] Brenkman, A.B.; de Keizer, P.L.; van den Broek, N.J.; van der Groep, P.; van Diest, P.J.; van der Horst, A.; Smits, A.M.; Burgering, B.M. The peptidyl-isomerase Pin1 regulates p27kip1 expression through inhibition of Forkhead box O tumor suppressors (2008), Cancer Res., 68, 7597-7605.
[Zheng 2008] Zheng, J.; Koblinski, J.E.; Dutson, L.V.; Feeney, Y.B.; Clevenger, C.V. Prolyl isomerase cyclophilin A regulation of Janus-activated kinase 2 and the progression of human breast cancer (2008), Cancer Res., 68, 7769-7778.
[Stumpf 2008] Stumpf, T.; Zhang, Q.; Hirnet, D.; Lewandrowski, U.; Sickmann, A.; Wissenbach, U.; Doerr, J.; Lohr, C.; Deitmer, J.W.; Fecher-Trost, C. The human TRPV6 channel protein is associated with cyclophilin B in human placenta (2008), J. Biol. Chem., 283, 18086-18098.
[Kim 2008b] Kim, J.; Choi, T.G.; Ding, Y.; Kim, Y.; Ha, K.S.; Lee, K.H.; Kang, I.; Ha, J.; Kaufman, R.J.; Lee, J.; Choe, W.; Kim, S.S. Overexpressed cyclophilin B suppresses apoptosis associated with ROS and Ca2+ homeostasis after ER stress (2008), J. Cell Sci., 121, 3636-3648.
[Gottschalk 2008] Gottschalk, M.; Dolgener, E.; Xoconostle-Cazares, B.; Lucas, W.J.; Komor, E.; Schobert, C. Ricinus communis cyclophilin: functional characterisation of a sieve tube protein involved in protein folding (2008), Planta, 228, 687-700.
[Buschdorf 2008] Buschdorf, J.P.; Chew, L.L.; Soh, U.J.; Liou, Y.C.; Low, B.C. Nerve growth factor stimulates interaction of Cayman ataxia protein BNIP-H/Caytaxin with peptidyl-prolyl isomerase Pin1 in differentiating neurons (2008), PLoS ONE, 3, e2686.
[Boldbaatar 2008] Boldbaatar, D.; Kilonzo, R.M.; Battur, B.; Umemiya, R.; Liao, M.; Tanaka, T.; Xuan, X.; Fujisaki, K. Identification of two forms of cyclophilin from the hard tick Haemaphysalis longicornis (2008), Process Biochem., 43, 615-625.
[Nuc 2008] Nuc, K.; Lesniewicz, K.; Nuc, P.; S?omski, R. Yellow lupine cyclophilin interacts with nucleic acids (2008), Protein Pept. Lett., 15, 719-723.
[Xia 2009] Xia, H.; Lv, H.; Chen, K.; Yao, Q.; Lv, P.; Li, J.; Chen, H.; Wang, L. Cloning and characterization of peptidylprolyl isomerase B in the silkworm, Bombyx mori (2009), Afr. J. Biotechnol., 8, 7116-7124.
[Rathbun 2009] Rathbun, K.; Hall, J.; Thompson, S. Cj0596 is a periplasmic peptidyl prolyl cis-trans isomerase involved in Campylobacter jejuni motility, invasion, and colonization (2009), BMC Microbiol., 9, 160.
[Fan 2009] Fan, G.; Fan, Y.; Gupta, N.; Matsuura, I.; Liu, F.; Zhou, X.Z.; Lu, K.P.; Gelinas, C. Peptidyl-prolyl isomerase Pin1 markedly enhances the oncogenic activity of the rel proteins in the nuclear factor-kappaB family (2009), Cancer Res., 69, 4589-4597.
[Rudrabhatla 2010] Rudrabhatla, P.; Pant, H.C. Phosphorylation-specific peptidyl-prolyl isomerization of neuronal cytoskeletal proteins by Pin1: implications for therapeutics in neurodegeneration (2010), J. Alzheimers Dis., 19, 389-403.
[Hanoulle 2009] Hanoulle, X.; Badillo, A.; Wieruszeski, J.M.; Verdegem, D.; Landrieu, I.; Bartenschlager, R.; Penin, F.; Lippens, G. Hepatitis C virus NS5A protein is a substrate for the peptidyl-prolyl cis/trans isomerase activity of cyclophilins A and B (2009), J. Biol. Chem., 284, 13589-13601.
[Liu 2010] Liu, T.; Liu, Y.; Kao, H.Y.; Pei, D. Membrane permeable cyclic peptidyl inhibitors against human peptidylprolyl isomerase Pin1 (2010), J. Med. Chem., 53, 2494-2501.
[Rudrabhatla 2009] Rudrabhatla, P.; Albers, W.; Pant, H.C. Peptidyl-prolyl isomerase 1 regulates protein phosphatase 2A-mediated topographic phosphorylation of neurofilament proteins (2009), J. Neurosci., 29, 14869-14880.
[Clantin 2010] Clantin, B.; Leyrat, C.; Wohlkoenig, A.; Hodak, H.; Ribeiro, E.d.e..A.; Martinez, N.; Baud, C.; Smet-Nocca, C.; Villeret, V.; Jacob-Dubuisson, F.; Jamin, M. Structure and plasticity of the peptidyl-prolyl isomerase Par27 of Bordetella pertussis revealed by X-ray diffraction and small-angle X-ray scattering (2010), J. Struct. Biol., 169, 253-265.
[Liu 2009] Liu, Z.; Yang, F.; Robotham, J.M.; Tang, H. Critical role of cyclophilin A and its prolyl-peptidyl isomerase activity in the structure and function of the hepatitis C virus replication complex (2009), J. Virol., 83, 6554-6565.
[Fujiyama-Nakamura 2009] Fujiyama-Nakamura, S.; Yoshikawa, H.; Homma, K.; Hayano, T.; Tsujimura-Takahashi, T.; Izumikawa, K.; Ishikawa, H.; Miyazawa, N.; Yanagida, M.; Miura, Y.; Shinkawa, T.; Yamauchi, Y.; Isobe, T.; Takahashi, N. Parvulin (Par14), a peptidyl-prolyl cis-trans isomerase, is a novel rRNA processing factor that evolved in the metazoan lineage (2009), Mol. Cell. Proteomics, 8, 1552-1565.
[Shim 2009] Shim, S.; Yuan, J.P.; Kim, J.Y.; Zeng, W.; Huang, G.; Milshteyn, A.; Kern, D.; Muallem, S.; Ming, G.L.; Worley, P.F. Peptidyl-prolyl isomerase FKBP52 controls chemotropic guidance of neuronal growth cones via regulation of TRPC1 channel opening (2009), Neuron, 64, 471-483.
[Ingelsson 2009] Ingelsson, B.; Shapiguzov, A.; Kieselbach, T.; Vener, A.V. Peptidyl-prolyl isomerase activity in chloroplast thylakoid lumen is a dispensable function of immunophilins in Arabidopsis thaliana (2009), Plant Cell Physiol., 50, 1801-1814.
[Erben 2010] Erben, E.D.; Valguarnera, E.; Nardelli, S.; Chung, J.; Daum, S.; Potenza, M.; Schenkman, S.; Tellez-Inon, M.T. Identification of an atypical peptidyl-prolyl cis/trans isomerase from trypanosomatids (2010), Biochim. Biophys. Acta, 1803, 1028-1037.
[Nakatsu 2011] Nakatsu, Y.; Sakoda, H.; Kushiyama, A.; Zhang, J.; Ono, H.; Fujishiro, M.; Kikuchi, T.; Fukushima, T.; Yoneda, M.; Ohno, H.; Horike, N.; Kanna, M.; Tsuchiya, Y.; Kamata, H.; Nishimura, F.; Isobe, T.; Ogihara, T.; Katagiri, H.; Oka, Y.; Takahashi, S.; Kurihara, H.; Uchida, T.; Asano, T. Peptidyl-prolyl cis/trans isomerase NIMA-interacting 1 associates with insulin receptor substrate-1 and enhances insulin actions and adipogenesis (2011), J. Biol. Chem., 286, 20812-20822.
[Helbig 2011] Helbig, S.; Patzer, S.I.; Schiene-Fischer, C.; Zeth, K.; Braun, V. Activation of colicin M by the FkpA prolyl cis-trans isomerase/chaperone (2011), J. Biol. Chem., 286, 6280-6290.
[Duncan 2011] Duncan, K.E.; Dempsey, B.R.; Killip, L.E.; Adams, J.; Bailey, M.L.; Lajoie, G.A.; Litchfield, D.W.; Brandl, C.J.; Shaw, G.S.; Shilton, B.H. Discovery and characterization of a nonphosphorylated cyclic peptide inhibitor of the peptidylprolyl isomerase, Pin1 (2011), J. Med. Chem., 54, 3854-3865.
[Davis 2010] Davis, T.L.; Walker, J.R.; Campagna-Slater, V.; Finerty, P.J.; Paramanathan, R.; Bernstein, G.; MacKenzie, F.; Tempel, W.; Ouyang, H.; Lee, W.H.; Eisenmesser, E.Z.; Dhe-Paganon, S. Structural and biochemical characterization of the human cyclophilin family of peptidyl-prolyl isomerases (2010), PLoS Biol., 8, e1000439.
[Chuprov-Netochin 2011] Chuprov-Netochin, R.; Amarantov, S.; Shneider, M.; Sykilinda, N.; Filchikov, M.; Ivanova, M.; Mesyanzhinov, V.; Miroshnikov, K. Peptidyl-prolyl isomerase SLyD controls the recombinant folding of bacteriophage T4 long tail fiber fragments (2011), Russ. J. Biopharm., 3, 30-36.
[Jana 2012] Jana, B.; Sau, S. The helix located between the two domains of a mip-like peptidyl-prolyl cis-trans isomerase is crucial for its structure, stability, and protein folding ability (2012), Biochemistry, 51, 7930-7939.
[Murayama 2000] Murayama, K.; Shindo, N.; Suzuki, R.; Kawakami, M.; Mineki, R.; Taka, H.; Kazuno, S.; Nagata, K.; Maruyama, T.; Tanokura, M. Characterization of native and recombinant peptidyl prolyl cis-trans isomerases derived from Methanococcus thermolithotrophicus based on cDNA sequence. (2000), Electrophoresis, 21, 1733-1739.
[Alag 2013] Alag, R.; Balakrishna, A.M.; Rajan, S.; Qureshi, I.A.; Shin, J.; Lescar, J.; Grueber, G.; Yoon, H.S. Structural insights into substrate binding by PvFKBP35, a peptidylprolyl cis-trans isomerase from the human malarial parasite Plasmodium vivax (2013), Eukaryot. Cell, 12, 627-634.
[Iida 2000] Iida, T.; Iwabuchi, T.; Ideno, A.; Suzuki, S.; Maruyama, T. FK506-binding protein-type peptidyl-prolyl cis-trans isomerase from a halophilic archaeum, Halobacterium cutirubrum (2000), Gene, 256, 319-326.
[Monneau 2013] Monneau, Y.R.; Soufari, H.; Nelson, C.J.; Mackereth, C.D. Structure and activity of the peptidyl-prolyl isomerase domain from the histone chaperone Fpr4 toward histone H3 proline isomerization (2013), J. Biol. Chem., 288, 25826-25837.
[Bissoli 2012] Bissoli, G.; Ninoles, R.; Fresquet, S.; Palombieri, S.; Bueso, E.; Rubio, L.; Garcia-Sanchez, M.J.; Fernandez, J.A.; Mulet, J.M.; Serrano, R. Peptidyl-prolyl cis-trans isomerase ROF2 modulates intracellular pH homeostasis in Arabidopsis (2012), Plant J., 70, 704-716.
[Wang 2014] Wang, P.; Li, X.Z.; Cui, H.R.; Feng, Y.G.; Wang, X.Y. Identification and functional analysis of a novel parvulin-type peptidyl-prolyl isomerase from Gossypium hirsutum (2014), Plant Physiol. Biochem., 76, 58-66.
[Ikura 2013] Ikura, T.; Ito, N. Peptidyl-prolyl isomerase activity of FK506 binding protein 12 prevents tau peptide from aggregating (2013), Protein Eng. Des. Sel., 26, 539-546.
[Boudko 2014] Boudko, S.P.; Ishikawa, Y.; Nix, J.; Chapman, M.S.; Baechinger, H.P. Structure of human peptidyl-prolyl cis-trans isomerase FKBP22 containing two EF-hand motifs (2014), Protein Sci., 23, 67-75.
[Ulrich 2014] Ulrich, A.; Wahl, M.C. Structure and evolution of the spliceosomal peptidyl-prolyl cis-trans isomerase Cwc27 (2014), Acta Crystallogr. Sect. D, 70, 3110-3123 .
[Kallscheuer 2015] Kallscheuer, N.; Bott, M.; van Ooyen, J.; Polen, T. Single-domain peptidyl-prolyl cis/trans psomerase FkpA from Corynebacterium glutamicum improves the biomass yield at increased growth temperatures (2015), Appl. Environ. Microbiol., 81, 7839-7850 .
[Haokip 2017] Haokip, N.; Naorem, A. Functional characterisation of parvulin-type peptidyl prolyl cis-trans isomerase, PinA in Dictyostelium discoideum (2017), Biochem. Biophys. Res. Commun., 482, 208-214 .
[Hidaka 2018] Hidaka, M.; Kosaka, K.; Tsushima, S.; Uchida, C.; Takahashi, K.; Takahashi, N.; Tsubuki, M.; Hara, Y.; Uchida, T. Food polyphenols targeting peptidyl prolyl cis/trans isomerase Pin1 (2018), Biochem. Biophys. Res. Commun., 499, 681-687 .
[Kaur 2016] Kaur, G.; Singh, S.; Dutta, T.; Kaur, H.; Singh, B.; Pareek, A.; Singh, P. The peptidyl-prolyl cis-trans isomerase activity of the wheat cyclophilin, TaCypA-1, is essential for inducing thermotolerance in Escherichia coli (2016), Biochim. Open, 2, 9-15 .
[Jiang 2018] Jiang, Q.; Li, X.R.; Wang, C.K.; Cheng, J.; Tan, C.; Cui, T.T.; Lu, N.N.; James, T.D.; Han, F.; Li, X. A fluorescent peptidyl substrate for visualizing peptidyl-prolyl cis/trans isomerase activity in live cells (2018), Chem. Commun. (Camb.), 54, 1857-1860 .
[Subin 2016] Subin, C.; Pradeep, M.; Vijayan, K. FKBP-type peptidyl-prolyl cis-trans isomerase from thermophilic microalga, Scenedesmus sp. molecular characterisation and demonstration of acquired salinity and thermotolerance in E. coli by recombinant expression (2016), J. Appl. Phycol., 28, 3307-3315 .
[Chen 2015] Chen, J.; Chen, S.; Wang, J.; Zhang, M.; Gong, Z.; Wei, Y.; Li, L.; Zhang, Y.; Zhao, X.; Jiang, S.; Yu, L. Cyclophilin J is a novel peptidyl-prolyl isomerase and target for repressing the growth of hepatocellular carcinoma (2015), PLoS ONE, 10, e0127668 .
[Kaur 2015] Kaur, G.; Singh, S.; Singh, H.; Chawla, M.; Dutta, T.; Kaur, H.; Bender, K.; Snedden, W.A.; Kapoor, S.; Pareek, A.; Singh, P. Characterization of peptidyl-prolyl cis-trans isomerase- and calmodulin-binding activity of a cytosolic Arabidopsis thaliana cyclophilin AtCyp19-3 (2015), PLoS ONE, 10, e0136692 .
[Han 2016] Han, H.J.; Kwon, N.; Choi, M.A.; Jung, K.O.; Piao, J.Y.; Ngo, H.K.; Kim, S.J.; Kim, D.H.; Chung, J.K.; Cha, Y.N.; Youn, H.; Choi, B.Y.; Min, S.H.; Surh, Y.J. Peptidyl prolyl isomerase PIN1 directly binds to and stabilizes hypoxia-inducible factor-1alpha (2016), PLoS ONE, 11, e0147038 .
[Kim 2014] Kim, S.H.; Lee, J.M.; Kang, D.S.; Kim, D.G.; Ahn, S.H.; Kong, I.S. Expression, purification and characterization of soluble recombinant peptidyl-prolyl cis/trans isomerase from Vibrio anguillarum (2014), Protein Expr. Purif., 101, 54-60 .
[Jo 2015] Jo, G.A.; Lee, J.M.; No, G.; Kang, D.S.; Kim, S.H.; Ahn, S.H.; Kong, I.S. Isolation and characterization of a 17-kDa FKBP-type peptidyl-prolyl cis/trans isomerase from Vibrio anguillarum (2015), Protein Expr. Purif., 110, 130-137 .